MNXR114503: phosphatidylethanolamine:KDO2-lipid-IVA 7''-O-ethanolaminephosphotransferase

Reaction: alpha-Kdo-(2->4)-alpha-Kdo-(2->6)-lipid IVA (E. coli) + phosphatidylethanolamine = 7-O-[2-aminoethoxy(hydroxy)phosphoryl]-alpha-Kdo-(2->4)-alpha-Kdo-(2->6)-lipid IVA (E. coli) + 1,2-Diacyl-sn-glycerol
Mass and charge balanced.
EC numbers: 2.7.8.42 (Kdo2-lipid A phosphoethanolamine 7''-transferase)

The same reaction in each source database:
- KEGG R11205 (phosphatidylethanolamine:KDO2-lipid-IVA 7''-O-ethanolaminephosphotransferase): Phosphatidylethanolamine + KDO2-lipid IVA <=> 1,2-Diacyl-sn-glycerol + PEtN-KDO2-lipid IV(A)
